An enzyme

## Reaction
- prenyl diphosphate + (-)-(2S)-naringenin = diphosphate + sophoraflavanone B

## Reactions in KEGG
- Dimethylallyl diphosphate + Naringenin <=> Diphosphate + Sophoraflavanone B (R08951)

## Substrates
- prenyl diphosphate; (-)-(2S)-naringenin

## Products
- diphosphate; sophoraflavanone B

Name of this enzyme: naringenin 8-dimethylallyltransferase
EC 2.5.1.70
Class: Transferases > Transferring alkyl or aryl groups, other than methyl groups > Transferring alkyl or aryl groups, other than methyl groups (only sub-subclass identified to date)
Systematic name: prenyl-diphosphate:naringenin 8-prenyltransferase
Also called: N8DT; dimethylallyl-diphosphate:naringenin 8-dimethylallyltransferase

## Comment
- Requires Mg2+. This membrane-bound protein is located in the plastids [2]. In addition to naringenin, the enzyme can prenylate several other flavanones at the C-8 position, but more slowly. Along with EC 1.14.14.142 (8-dimethylallylnaringenin 2'-hydroxylase) and EC 2.5.1.71 (leachianone-G 2''-dimethylallyltransferase), this enzyme forms part of the sophoraflavanone-G-biosynthesis pathway.

## Orthologs
- naringenin 8-dimethylallyltransferase (N8DT, K28823)

## History
- EC 2.5.1.70 created 2007

## References
- Yamamoto H et al. Flavanone 8-dimethylallyltransferase in Sophora flavescens cell suspension cultures. Phytochemistry 54:649-55 (2000) PMID:10975499
- Zhao P et al. Characterization of leachianone G 2"-dimethylallyltransferase, a novel prenyl side-chain elongation enzyme for the formation of the lavandulyl group of sophoraflavanone G in Sophora flavescens Ait. cell suspension cultures. Plant Physiol 133:1306-13 (2003) PMID:14551337
